chromium hexavalent ion
Oncorhynchus mykiss, Comparative Toxicogenomics Database, MeSH C074702

Chromium hexavalent ion results in increased expression of mRNA:
- APOC2, RPS3, SERPING1 (PMID 16488489)

Chromium hexavalent ion results in decreased activity of protein:
- GSR (PMID 21324377)

Chromium hexavalent ion results in increased activity of protein:
- GSR (PMID 21324377)
